CCDC12: pathway-derived functional interactions
Reactome functional interaction network. Organism: Homo sapiens.

- CCDC12 acts on [catalysis, same complex, shared input] C9ORF78, CACTIN, CASC3, CWC25, DDX41, DHX35, DHX38, DHX8, FAM32A, FAM50A, GPATCH1, LENG1, MAGOH, MAGOHB, NKAP, NSRP1, PPIG, PPIL4, PPWD1, PRKRIP1, PRPF18, RBM8A, SDE2, SLU7, STEEP1, SYF2, UPF3B, WDR70, YJU2.
- CCDC12 acts on [catalysis, shared input] CWF19L2, GCFC2, TFIP11.
- CCDC12 acts on and is acted on by [catalysis, same complex, shared input] DHX15.
- CCDC12 is acted on by [catalysis, same complex, shared input] ACIN1, ALYREF, BUD13, CDC40, CHERP, DDX39B, DDX42, DDX46, DDX5, EFTUD2, FUS, GTF2F1, GTF2F2, HNRNPA1, HNRNPA2B1, HNRNPA3, HNRNPC, HNRNPD, HNRNPF, HNRNPH1, HNRNPH2, HNRNPK, HNRNPL, HNRNPM, HNRNPR, HNRNPU, MFAP1, MTREX, NCBP1, NCBP2, PCBP1, PCBP2, PHF5A, PNN, POLR2A, POLR2B, POLR2C, POLR2D, POLR2E, POLR2F, POLR2G, POLR2H, POLR2I, POLR2J, POLR2K, POLR2L, PQBP1, PRPF8, PTBP1, PUF60, RBM10, RBM17, RBMX, RBMX2, RNPS1, SAP18, SF3A1, SF3A2, SF3A3, SF3B1, SF3B2, SF3B3, SF3B4, SF3B5, SF3B6, SMNDC1, SNIP1, SNRNP200, SNRNP40, SNRPA1, SNRPB, SNRPB2, SNRPD1, SNRPD2, SNRPD3, SNRPE, SNRPF, SNRPG, SNRPN, SRRM1, SRRM2, SRRT, SRSF1, SRSF10, SRSF11, SRSF12, SRSF2, SRSF3, SRSF4, SRSF5, SRSF6, SRSF7, SRSF8, SRSF9, TRA2B, U2SURP, WBP11, YBX1.
- CCDC12 is acted on by [catalysis, shared input] DDX23, DHX9, IK, PRPF38A, PRPF6, SMU1, TCERG1, TXNL4A, U2AF1, U2AF1L4, U2AF2, UBL5, WBP4, ZMAT2.
- CCDC12 is functionally linked, without direction, to [same complex, shared input] AQR, BCAS2, BUD31, CDC5L, CRNKL1, CTNNBL1, CWC15, CWC22, CWC27, DHX16, EIF4A3, GPKOW, HSPA8, ISY1, PLRG1, PPIE, PPIL1, PPIL2, PPIL3, PRCC, PRPF19, RBM22, RNF113A, SNW1, XAB2, ZNF830.